MNXR197608: RXN-11031.c

Reaction: 4 D-alanine + (2Z,6Z,10Z,14Z,18Z,22Z,26Z,30Z,34E)-decaprenyl diphosphate + a peptidoglycan with D,D cross-links  (mycobacteria) = 2 a nascent peptidoglycan dimer (mycobacteria) + 4 H2O
Not balanced or not checked.
Compounds:
- D-alanine (MNXM1105731; chebi:57416), C3H7NO2, charge 0, SMILES C[C@@H]([NH3+])C(=O)[O-]
- (2Z,6Z,10Z,14Z,18Z,22Z,26Z,30Z,34E)-decaprenyl diphosphate (MNXM1371341; chebi:87356), C50H81O7P2, charge -3, SMILES CC(C)=CCC/C(C)=C/CC/C(C)=C\CC/C(C)=C\CC/C(C)=C\CC/C(C)=C\CC/C(C)=C\CC/C(C)=C\CC/C(C)=C\CC/C(C)=C\COP(=O)([O-])OP(=O)([O-])[O-]
- a peptidoglycan with D,D cross-links  (mycobacteria) (MNXM15410; metacycM:CPD-12000), C198H307N28O87P2*3, charge -10, SMILES [*]O[C@@H]1O[C@H](CO)[C@@H](O[C@@H]2O[C@H](CO)[C@@H](O[C@@H]3O[C@H](CO)[C@@H](O[C@@H]4O[C@H](CO)[C@@H](O[*])[C@H](O)[C@H]4NC(C)=O)[C@H](O[C@H](C)C(=O)N[C@@H](C)C(=O)N[C@H](CCC(=O)N[C@@H](CCC[C@@H](NC(=O)[C@@H](C)NC(=O)[C@@H](CCC[C@@H]([NH3+])C(=O)[O-])NC(=O)CC[C@@H](NC(=O)[C@H](C)NC(=O)[C@@H](C)O[C@@H]4[C@@H](NC(C)=O)[C@H](O[C@H]5[C@H](O)[C@@H](NC(C)=O)[C@H](O[C@H]6[C@H](O[C@H](C)C(=O)N[C@@H](C)C(=O)N[C@H](CCC(=O)N[C@@H](CCC[C@@H]([NH3+])C(=O)[O-])C(=O)N[C@H](C)C(=O)[O-])C(=O)[O-])[C@@H](NC(C)=O)[C@@H](OP(=O)([O-])OP(=O)([O-])OC/C=C(/C)CC/C=C(/C)CC/C=C(/C)CC/C=C(/C)CC/C=C(/C)CC/C=C(/C)CC/C=C(/C)CC/C=C(\C)CC/C=C(\C)CCC=C(C)C)O[C@@H]6CO)O[C@@H]5CO)O[C@H](CO)[C@H]4O[C@@H]4O[C@H](CO)[C@@H](O[*])[C@H](O)[C@H]4NC(C)=O)C(=O)[O-])C(=O)[O-])C(=O)N[C@H](C)C(=O)[O-])C(=O)[O-])[C@H]3NC(C)=O)[C@H](O)[C@H]2NC(C)=O)[C@H](O[C@H](C)C(=O)N[C@@H](C)C(=O)N[C@H](CCC(=O)N[C@@H](CCC[C@@H]([NH3+])C(=O)[O-])C(=O)N[C@H](C)C(=O)[O-])C(=O)[O-])[C@H]1NC(C)=O
- a nascent peptidoglycan dimer (mycobacteria) (MNXM8241; metacycM:CPD-12260), C130H206N16O49P2, charge -6, SMILES CC(=O)N[C@H]1[C@H](O[C@H]2[C@H](O[C@H](C)C(=O)N[C@@H](C)C(=O)N[C@H](CCC(=O)N[C@@H](CCC[C@@H]([NH3+])C(=O)[O-])C(=O)N[C@H](C)C(=O)N[C@H](C)C(=O)[O-])C(=O)[O-])[C@@H](NC(C)=O)[C@@H](OP(=O)([O-])OP(=O)([O-])OC/C=C(/C)CC/C=C(/C)CC/C=C(/C)CC/C=C(/C)CC/C=C(/C)CC/C=C(/C)CC/C=C(/C)CC/C=C(\C)CC/C=C(\C)CCC=C(C)C)O[C@@H]2CO)O[C@H](CO)[C@@H](O[C@@H]2O[C@H](CO)[C@@H](O[C@@H]3O[C@H](CO)[C@@H](O)[C@H](O)[C@H]3NC(C)=O)[C@H](O[C@H](C)C(=O)N[C@@H](C)C(=O)N[C@H](CCC(=O)N[C@@H](CCC[C@@H]([NH3+])C(=O)[O-])C(=O)N[C@H](C)C(=O)N[C@H](C)C(=O)[O-])C(=O)[O-])[C@H]2NC(C)=O)[C@@H]1O
- H2O (WATER; mnx:WATER), H2O, charge 0, SMILES [H]O[H]

The same reaction in each source database:
- ModelSEED rxn21327 (RXN-11031.c): 4 H2O + 2 [N-acetylglucosamine-N-acetylmuramoyl-L-alanyl-D-glutamyl-L-lysyl-D-alanyl-D-alanine]2 diphospho-decaprenyl = 4 D-Alanine + (2Z,6Z,10Z,14Z,18Z,22Z,26Z,30Z,34E)-Decaprenyl diphosphate + a peptidoglycan with D,D cross-links  (mycobacteria)
